Ligand: Sodium
Organism: Homo sapiens

Receptors in cell-cell communication lists:
- KCNJ3 (G protein-activated inward rectifier potassium channel 1): listed by MEBOCOST, MetaLinksDB; metabolite channel; metabolite activation
- KCNJ5 (G protein-activated inward rectifier potassium channel 4): listed by MEBOCOST, MetaLinksDB; metabolite channel; metabolite activation
- KCNJ6 (G protein-activated inward rectifier potassium channel 2): listed by MEBOCOST, MetaLinksDB; metabolite channel; metabolite activation
- TRPM3 (Transient receptor potential cation channel subfamily M member 3): listed by MEBOCOST, MetaLinksDB; metabolite receptor; channel; metabolite inhibition
- ACVR2B (Activin receptor type-2B): listed by MetaLinksDB; metabolite binding; score 815
- ACVRL1 (Activin receptor type-1-like): listed by MetaLinksDB; metabolite binding; score 800
- ADGRA1 (Adhesion G protein-coupled receptor A1): listed by MetaLinksDB; metabolite binding; score 286
- ADGRA2 (Adhesion G protein-coupled receptor A2): listed by MetaLinksDB; metabolite binding; score 286
- ADGRA3 (Adhesion G protein-coupled receptor A3): listed by MetaLinksDB; metabolite binding; score 286
- ATP10A (Phospholipid-transporting ATPase VA): listed by MetaLinksDB; metabolite activation; score 616
- ATP11B (Phospholipid-transporting ATPase IF): listed by MetaLinksDB; metabolite activation; score 616
- ATP11C (Phospholipid-transporting ATPase IG): listed by MetaLinksDB; metabolite activation; score 616
- ATP12A (Potassium-transporting ATPase alpha chain 2): listed by MetaLinksDB; metabolite activation; score 821
- ATP13A1 (Endoplasmic reticulum transmembrane helix translocase): listed by MetaLinksDB; metabolite activation; score 616
- ATP1A1 (Sodium/potassium-transporting ATPase subunit alpha-1): listed by MetaLinksDB; metabolite activation; score 986
- ATP1A2 (Sodium/potassium-transporting ATPase subunit alpha-2): listed by MetaLinksDB; metabolite activation; score 980
- ATP1A4 (Sodium/potassium-transporting ATPase subunit alpha-4): listed by MetaLinksDB; metabolite activation; score 977
- ATP2A1 (Sarcoplasmic/endoplasmic reticulum calcium ATPase 1): listed by MetaLinksDB; metabolite activation; score 922
- ATP2A2 (Sarcoplasmic/endoplasmic reticulum calcium ATPase 2): listed by MetaLinksDB; metabolite activation; score 864
- ATP2A3 (Sarcoplasmic/endoplasmic reticulum calcium ATPase 3): listed by MetaLinksDB; metabolite activation; score 849
- ATP2C2 (Calcium-transporting ATPase type 2C member 2): listed by MetaLinksDB; metabolite activation; score 813
- ATP4A (Potassium-transporting ATPase alpha chain 1): listed by MetaLinksDB; metabolite activation; score 823
- ATP8B4 (Probable phospholipid-transporting ATPase IM): listed by MetaLinksDB; metabolite activation; score 616
- EGFR (Epidermal growth factor receptor): listed by MetaLinksDB; metabolite binding; score 836; score 837
- EPHA2 (Ephrin type-A receptor 2): listed by MetaLinksDB; metabolite binding; score 800
- ESRRG (Estrogen-related receptor gamma): listed by MetaLinksDB; metabolite binding; score 800
- F2R (Proteinase-activated receptor 1): listed by MetaLinksDB; metabolite binding; score 800
- FCER2 (Low affinity immunoglobulin epsilon Fc receptor): listed by MetaLinksDB; metabolite binding; score 502
- FZD1 (Frizzled-1): listed by MetaLinksDB; metabolite binding; score 557
- FZD10 (Frizzled-10): listed by MetaLinksDB; metabolite binding; score 557
- FZD2 (Frizzled-2): listed by MetaLinksDB; metabolite binding; score 557
- FZD3 (Frizzled-3): listed by MetaLinksDB; metabolite binding; score 557
- FZD4 (Frizzled-4): listed by MetaLinksDB; metabolite binding; score 557
- FZD5 (Frizzled-5): listed by MetaLinksDB; metabolite binding; score 557
- FZD6 (Frizzled-6): listed by MetaLinksDB; metabolite binding; score 557
- FZD7 (Frizzled-7): listed by MetaLinksDB; metabolite binding; score 557
- FZD8 (Frizzled-8): listed by MetaLinksDB; metabolite binding; score 557
- FZD9 (Frizzled-9): listed by MetaLinksDB; metabolite binding; score 557
- GPR149 (Probable G protein-coupled receptor 149): listed by MetaLinksDB; metabolite binding; score 498
- ITGA4 (Integrin alpha-4): listed by MetaLinksDB; metabolite binding; score 795
- ITGAM (Integrin alpha-M): listed by MetaLinksDB; metabolite binding; score 830
- ITGAV (Integrin alpha-V): listed by MetaLinksDB; metabolite binding; score 800
- ITGAX (Integrin alpha-X): listed by MetaLinksDB; metabolite binding; score 822
- ITGB2 (Integrin beta-2): listed by MetaLinksDB; metabolite binding; score 800
- LEPR (Leptin receptor): listed by MetaLinksDB; metabolite binding; score 832
- LGR4 (Leucine-rich repeat-containing G protein-coupled receptor 4): listed by MetaLinksDB; metabolite binding; score 286
- LGR5 (Leucine-rich repeat-containing G protein-coupled receptor 5): listed by MetaLinksDB; metabolite binding; score 286
- LGR6 (Leucine-rich repeat-containing G protein-coupled receptor 6): listed by MetaLinksDB; metabolite binding; score 286
- MC4R (Melanocortin receptor 4): listed by MetaLinksDB; metabolite activation; score 842
- MERTK (Tyrosine-protein kinase Mer): listed by MetaLinksDB; metabolite binding; score 800
- MET (Hepatocyte growth factor receptor): listed by MetaLinksDB; metabolite binding; score 816
- NR4A1 (Nuclear receptor subfamily 4immunitygroup A member 1): listed by MetaLinksDB; metabolite binding; score 800
- PPARG (Peroxisome proliferator-activated receptor gamma): listed by MetaLinksDB; metabolite binding; score 850; metabolite activation
- PTPRB (Receptor-type tyrosine-protein phosphatase beta): listed by MetaLinksDB; metabolite binding; score 800
- PTPRG (Receptor-type tyrosine-protein phosphatase gamma): listed by MetaLinksDB; metabolite binding; score 800
- PTPRM (Receptor-type tyrosine-protein phosphatase mu): listed by MetaLinksDB; metabolite binding; score 800
- PTPRT (Receptor-type tyrosine-protein phosphatase T): listed by MetaLinksDB; metabolite binding; score 800
- RXFP1 (Relaxin receptor 1): listed by MetaLinksDB; metabolite binding; score 286
- RXFP2 (Relaxin receptor 2): listed by MetaLinksDB; metabolite binding; score 286
- SLC5A1 (Sodium/glucose cotransporter 1): listed by MEBOCOST; metabolite transporter
- SLC5A3 (Sodium/myo-inositol cotransporter): listed by MEBOCOST; metabolite transporter
- SLC5A5 (Sodium/iodide cotransporter): listed by MEBOCOST; metabolite transporter
- SMO (Protein smoothened): listed by MetaLinksDB; metabolite binding; score 787
- THRB (Thyroid hormone receptor beta): listed by MetaLinksDB; metabolite binding; score 800
- TLR1 (Toll-like receptor 1): listed by MetaLinksDB; metabolite binding; score 382; score 385
- TLR10 (Toll-like receptor 10): listed by MetaLinksDB; metabolite binding; score 376; score 377
- TLR2 (Toll-like receptor 2): listed by MetaLinksDB; metabolite binding; score 399; score 402
- TLR3 (Toll-like receptor 3): listed by MetaLinksDB; metabolite binding; score 346
- TLR4 (Toll-like receptor 4): listed by MetaLinksDB; metabolite binding; score 423
- TLR6 (Toll-like receptor 6): listed by MetaLinksDB; metabolite binding; score 378
- TLR7 (Toll-like receptor 7): listed by MetaLinksDB; metabolite binding; score 286; score 338
- TLR8 (Toll-like receptor 8): listed by MetaLinksDB; metabolite binding; score 286
- TLR9 (Toll-like receptor 9): listed by MetaLinksDB; metabolite binding; score 365
- TNFRSF10B (Tumor necrosis factor receptor superfamily member 10B): listed by MetaLinksDB; metabolite binding; score 800
- TNFRSF11A (Tumor necrosis factor receptor superfamily member 11A): listed by MetaLinksDB; metabolite binding; score 795
- TNFRSF4 (Tumor necrosis factor receptor superfamily member 4): listed by MetaLinksDB; metabolite inhibition; score 800